Class: catalytic receptor

Ligands:
bempegaldesleukin (agonist; pKd 5.8; human; PMID 28678791)

Target: Interleukin-2 receptor subunit β
Family: IL-2 receptor family
Genes: human IL2RB; mouse Il2rb; rat Il2rb